Pathway figure: Four step working pathway to calculate the direct aggregated pharmaceutical costs for one attempt “outpatient” non-bismuth eradication therapies of Helicobacter pylori (Hp)
Paper: Evaluation of the Direct Economic Cost per Eradication Treatment Regimen against Helicobacter pylori Infection in Greece: Do National Health Policy-Makers Need to Care?. Christos Liatsos, et al. Medicina (Kaunas). 2020 Mar;56(3):133. PMC7142601, F1

Caption: The four step working pathway to calculate the direct aggregated pharmaceutical costs for one attempt “outpatient” non-bismuth eradication therapies of Helicobacter pylori (Hp). All prototypes and generics drugs included in both first- and second-line treatment regimens were collected to calculate the overall cost per therapeutic choice. * Data regarding drug prices were collected and double-checked using two databases; a governmental website of the Greek National Organization for Medicines (https://www.eof.gr/web/guest/home) and a commercial, routinely used medical platform (https://www.galinos.gr/). PPI: proton pump inhibitor.
